PPEF1-AS1 (Homo sapiens): relations recorded in Comparative Toxicogenomics Database

PPEF1-AS1 is affected by aflatoxin B1 [PMID 30157460]; benzo[a]pyrene [PMID 30157460].